MgsK, Hydroxylase (MITE MITE0000466; uniprot D0U2E9, genpept ACY01396.1)

Organism: Streptomyces platensis subsp. rosaceus
Cluster: iso-migrastatin, migrastatin, dorrigocin A, dorrigocin B (MIBiG BGC0000177)

Reaction 1: oxidation. MgsK as a P-450 hydroxylase responsible for C-8 hydroxylation in iso-migrastatin (iso-MGS) biosynthesis.
  C/C(=C\[C@H](C)C(=O)C[C@H](O)CC1CC(=O)NC(=O)C1)[C@@H]1OC(=O)/C=C/CC/C=C/C[C@@H](C)[C@@H]1C => CC(=C[C@H](C)C(=O)C[C@H](O)CC1CC(=O)NC(=O)C1)[C@@H]1OC(=O)C=CCCC=C[C@H](O)[C@@H](C)[C@@H]1C [intermediate]
  reaction SMARTS: [#6:1]-[#6:2](\[#6@:20]1-[#6@@:33](/[#6:34])-[#6@:31](/[#6:32])-[#6:30]-[#6:29]=[#6:28]-[#6:27]-[#6:26]-[#6:25]=[#6:24]-[#6:22](=[#8:23])-[#8:21]-1)=[#6:3]-[#6@@:4](-[#6:6](-[#6:8]-[#6@@:9](-[#6:11]-[#6:12]1-[#6:19]-[#6:17](=[#8:18])-[#7:16]-[#6:14](=[#8:15])-[#6:13]-1)/[#8:10])=[#8:7])\[#6:5]>>[#6:1]-[#6:2](\[#6@:20]1-[#6@@:33](/[#6:34])-[#6@:31](/[#6:32])-[#6@@:30](\[#8])-[#6:29]=[#6:28]-[#6:27]-[#6:26]-[#6:25]=[#6:24]-[#6:22](=[#8:23])-[#8:21]-1)=[#6:3]-[#6@@:4](-[#6:6](-[#6:8]-[#6@@:9](-[#6:11]-[#6:12]1-[#6:19]-[#6:17](=[#8:18])-[#7:16]-[#6:14](=[#8:15])-[#6:13]-1)/[#8:10])=[#8:7])\[#6:5]
  evidence: Knock-out studies; doi:10.1021/ja4002635

References: doi:10.1021/ja4002635